Copper Sulfate
Cyprinus carpio, Comparative Toxicogenomics Database, MeSH D019327

Copper Sulfate results in decreased activity of protein:
- ACHE, CAT (PMID 16828738)
